Regulon: Lysine regulon
Organism: Lactobacillus casei ATCC 334
Source: RegPrecise 3
Regulator type: RNA regulatory element
Size: 7 genes in 2 operons
Method: comparative genomics reconstruction; positions are relative to the first gene's start codon
Biological process: Lysine biosynthesis
Effector: Lysine
Regulator family: RF00168
Regulog: Lysine - Lactobacillaceae

Regulated operons:
Operon lysX-lysY
  Element: CAAGAAATAGAGGTT... at -284 (score 74.5)
  lysX (LSEI_2837): Predicted lysine ABC transporter, fusion of binding protein and permease protein
  lysY (LSEI_2838): Predicted lysine ABC transporter, ATPase component
Operon lysA-dapD-dapL-dapA-dapB
  Element: ACAAACAGATAGAGG... at -278 (score 98.3)
  lysA (LSEI_0098): Diaminopimelate decarboxylase (EC 4.1.1.20)
  dapD (LSEI_0097): 2,3,4,5-tetrahydropyridine-2,6-dicarboxylate N-acetyltransferase (EC 2.3.1.89)
  dapL (LSEI_0096): N-acetyl-L,L-diaminopimelate deacetylase (EC 3.5.1.47)
  dapA (LSEI_0095): Dihydrodipicolinate synthase (EC 4.2.1.52)
  dapB (LSEI_0094): Dihydrodipicolinate reductase (EC 1.3.1.26)
